3,17-didehydrostemmadenine reductase
KEGG ortholog K27789
Symbol: REDOX1
EC: 1.5.1.56

Reactions catalysed:
- 17-Dehydrostemmadenine + NADP+ <=> 3,17-Didehydrostemmadenine + NADPH (R13348)

Pathways:
- Indole alkaloid biosynthesis (map00901)
- Metabolic pathways (map01100)
- Biosynthesis of secondary metabolites (map01110)

Modules:
- Vinblastine biosynthesis, geissoschizine => vinblastine (M00965)

Functional classification:
- Enzymes > 1. Oxidoreductases > 1.5  Acting on the CH-NH group of donors > 1.5.1  With NAD+ or NADP+ as acceptor > 1.5.1.56  3,17-didehydrostemmadenine reductase

References:
- Qu Y et al. Solution of the multistep pathway for assembly of corynanthean, strychnos, iboga, and aspidosperma monoterpenoid indole alkaloids from 19E-geissoschizine. Proc Natl Acad Sci U S A 115:3180-3185 (2018) doi:10.1073/pnas.1719979115
